MNXR161655: Phospholipid: diacylglycerol acyltransferase (14:0/20:5(5Z,8Z,11Z,14Z,17Z)/18:3(6Z,9Z,12Z))

Reaction: 1,2-Diacyl-sn-glycerol(14:0/20:5(5Z,8Z,11Z,14Z,17Z)) + Phosphatidylethanolamine(18:2(9Z,12Z)/18:3(6Z,9Z,12Z)) = 1-18:2(9Z,12Z)-2-lysophosphatidylethanolamine + Triacylglycerol (14:0/20:5(5Z,8Z,11Z,14Z,17Z)/18:3(6Z,9Z,12Z))
Not balanced or not checked.

The same reaction in each source database:
- BiGG PLDAGAT_MYRS_EPA_GLNA_PE_13_c (Phospholipid: diacylglycerol acyltransferase (14:0/20:5(5Z,8Z,11Z,14Z,17Z)/18:3(6Z,9Z,12Z))): 1-18:2(9Z,12Z)-2-lysophosphatidylethanolamine + Triacylglycerol (14:0/20:5(5Z,8Z,11Z,14Z,17Z)/18:3(6Z,9Z,12Z)) = 1,2-Diacyl-sn-glycerol(14:0/20:5(5Z,8Z,11Z,14Z,17Z)) + Phosphatidylethanolamine(18:2(9Z,12Z)/18:3(6Z,9Z,12Z))
